Activation of the STAT signaling pathway
STAT3 as a target for inducing apoptosis in solid and hematological tumors. Khandaker Al Zaid Siddiquee, et al. Cell Res. ;18(2):254-267. PMC2610254, F2

Activation of the STAT signaling pathway. STAT activation is induced by the binding of ligands, such as growth factors and cytokines to their cognate receptors (R) on the cell surface, which initiates the phosphorylation of the critical tyrosyl residue of STATs by growth factor receptor Tyr kinases (RTKs) or by non-receptor Tyr kinases (NRTKs), such as Jaks, Src or Abelson (Abl) kinase. NRTKs can also directly phosphorylate STATs in the absence of ligand-binding to receptors. Tyr-phosphorylated and activated STAT monomers engage in reciprocal pTyr-SH2 domain interactions for dimerization, and the resulting dimers translocate to the nucleus to regulate the transcription of specific genes by binding to specific STAT-responsive promoter sequences.

Candidate Homo sapiens genes, from OCR of the figure and alias matching: SRC, JAK3, MTTP, STAT3, JAK2, JAK1, TYK2
